Organism: Arabidopsis thaliana
Source: PlantGSEA

Genes (34):
- ACHT2 (atypical CYS HIS rich thioredoxin 2)
- AT1G55450 (S-adenosyl-L-methionine-dependent methyltransferases superfamily protein)
- AT1G61890 (MATE efflux family protein)
- AT2G39650 (cruciferin (DUF506))
- AT3G19240 (Vacuolar import/degradation, Vid27-related protein)
- AT4G27652 (uncharacterized protein)
- AT4G29780 (nuclease)
- AT4G34150 (Calcium-dependent lipid-binding (CaLB domain) family protein)
- AT5G56980 (cotton fiber protein)
- BAM5 (beta-amylase 5)
- CML37 (calmodulin like 37)
- CMPG1 (CYS, MET, PRO, and GLY protein 1)
- COBL8 (COBRA-like protein 8 precursor)
- CPK28 (calcium-dependent protein kinase 28)
- CRK10 (cysteine-rich RLK (RECEPTOR-like protein kinase) 10)
- CYP94B3 (cytochrome P450, family 94, subfamily B, polypeptide 3)
- CYP94C1 (cytochrome P450, family 94, subfamily C, polypeptide 1)
- ERD7 (Senescence/dehydration-associated protein-like protein)
- ERF6 (ethylene responsive element binding factor 6)
- FC1 (ferrochelatase 1)
- HDA3 (histone deacetylase 3)
- JAZ1 (jasmonate-zim-domain protein 1)
- JAZ5 (jasmonate-zim-domain protein 5)
- JAZ7 (jasmonate-zim-domain protein 7)
- LHCB5 (light harvesting complex of photosystem II 5)
- MUB4 (membrane-anchored ubiquitin-fold protein 4 precursor)
- NUDT24 (nudix hydrolase homolog 24)
- OPR3 (oxophytodienoate-reductase 3)
- PEPR1 (PEP1 receptor 1)
- PHI-1 (Phosphate-responsive 1 family protein)
- RRTF1 (redox responsive transcription factor 1)
- SRO5 (uncharacterized protein)
- SYP122 (syntaxin of plants 122)
- TT4 (Chalcone and stilbene synthase family protein)

Gene set: CHANG_TSA_DN
TSA downregulated (TableS1 PubmedID:15516340)
Collection: Literature
